IGLL5: innate immunity interactions
Curated in InnateDB. Organism: Homo sapiens.

- EZH2 interacts with IGLL5 (physical association). anti bait coimmunoprecipitation, epithelial cell, prostate gland, PMID 24457600; affinity chromatography technology, PMID 24457600
- RNF2 interacts with IGLL5 (physical association). coimmunoprecipitation, epithelial cell, prostate gland, PMID 24457600; affinity chromatography technology, PMID 24457600
- SUZ12 interacts with IGLL5 (physical association). anti bait coimmunoprecipitation, epithelial cell, prostate gland, PMID 24457600; affinity chromatography technology, PMID 24457600